MNXR204952: reaction in the MetaNetX namespace

Reaction: PMF (MNXM01) [side 1] + Glutaminyl-Arginyl-Leucine (MNXM1560616) [side 1] = PMF (MNXM01) [side 2] + Glutaminyl-Arginyl-Leucine (MNXM1560616) [side 2]
Mass and charge balanced. Transport between compartments.

The same reaction in each source database:
- VMH GLUARGLEUt: h [extracellular] + Glutaminyl-Arginyl-Leucine [extracellular] => h [cytosol] + Glutaminyl-Arginyl-Leucine [cytosol]
